Caption: Simplified Model Elucidating the Pathways Involved in lsd1 RCD.(A) In the lsd1 mutant, the daylength-dependent cell death is linked to the rapid accumulation of SA, synthesized via the Cp-established ICS pathway. SA-mediated NPR1 activation leads to the expression of SIB1.(B) Upon translation, SIB1 proteins are targeted to both the nucleus (nuclear SIB1) and Cps (CpSIB1), where they may act as transcriptional coregulators for targeted photosynthesis-associated genes, in the up- and down-regulation of PhANGs and PhAPGs, respectively. CpSIB1 is known to reduce a subset of PhAPGs via the interaction with SIG1 (plastid RNA polymerase; ) and nuclear SIB1 may activate GLK TFs to express PhANGs. Besides, WRKY33-SIB1 interaction seems to mainly involve the expression of immune-related genes. NuSIB1: nuclear SIB1.(C) The uncoupled expression of PhAPGs and PhANGs may disrupt the stoichiometry of light-harvesting antenna complex to PSII core proteins. This perturbation in PSII homeostasis eventually leads to the generation of 1O2 by PSII (; Supplemental Figures 11A and 11B). Because 1O2 and other ROS affect the redox status of the PQ pool in the PETC (; ; ), the disrupted PSII stoichiometry may also instigate the redox signals, which contribute to cell death (). The nuclear-encoded Cp protein EX1, a putative 1O2 sensor, senses the increased levels of 1O2 and mediates a 1O2-triggered genetically controlled cell death program (; ) via retrograde signaling. NPR1-dependent but SIB1-independent transcriptional reprogramming might also participate in the regulation of cell death in lsd1.
Paper: Uncoupled Expression of Nuclear and Plastid Photosynthesis-Associated Genes Contributes to Cell Death in a Lesion Mimic Mutant. Ruiqing Lv, et al. Plant Cell. 2019 Jan;31(1):210-230. PMC6391704, F10
Pathway figure: Simplified Model Elucidating the Pathways Involved in lsd1 RCD.(A) In the lsd1 mutant, the daylength-dependent cell death is linked to the rapid accumulation of SA, synthesized via the Cp-established ICS pathway
